Phospholipid metabolism in Limosilactobacillus reuteri subsp. reuteri (strain JCM 1112) (Lactobacillus reuteri)

Class: Lipid metabolism

Member: Phosphate acyltransferase, gene plsX (LAR_1094), UniProt B2G828, EC 2.3.1.274
  a fatty acyl-[ACP] + phosphate = an acyl phosphate + holo-[ACP] [RHEA:42292]
  Location: Cytoplasm
  Evidence for the pathway: by sequence model
Member: Glycerol-3-phosphate acyltransferase, gene plsY (LAR_0751), UniProt B2G735, EC 2.3.1.275
  an acyl phosphate + sn-glycerol 3-phosphate = a 1-acyl-sn-glycero-3-phosphate + phosphate [RHEA:34075]
  Location: Cell membrane; Multi-pass membrane protein
  Function: Catalyzes the transfer of an acyl group from acyl-phosphate (acyl-PO(4)) to glycerol-3-phosphate (G3P) to form lysophosphatidic acid (LPA). This enzyme utilizes acyl-phosphate as fatty acyl donor, but not acyl-CoA or acyl-ACP.
  Evidence for the pathway: by sequence model
